Regulon: NrdR regulon
Organism: Frankia sp. EAN1pec
Source: RegPrecise 3
Regulator type: Transcription factor
Regulation mode: repressor
Size: 2 genes in 1 operons
Method: comparative genomics reconstruction; positions are relative to the first gene's start codon
Biological process: Deoxyribonucleotide biosynthesis
Effector: Deoxyribonucleotides
Regulator family: NrdR
Regulator locus tag: Franean1_1234
Regulog: NrdR - Frankineae/Propionibacterineae/Pseudonocardiaceae

Regulated operons:
- nrdR-nrdJ. Site: ACACAACATCTTGTAG at -171 (score 4.8). Genes: nrdR (Franean1_1234): Ribonucleotide reductase transcriptional regulator NrdR; nrdJ (Franean1_1235): Ribonucleotide reductase of class II (coenzyme B12-dependent) (EC 1.17.4.1) @ intein-containing.
